# AT3G32980
Organism: Arabidopsis thaliana

Receptors in cell-cell communication lists:
1. RGS1 (Regulator of G protein signaling 1): listed by PlantPhoneDB; from BIOGRID